CTP biosynthesis via de novo pathway in Streptococcus agalactiae serotype Ia (strain ATCC 27591 / A909 / CDC SS700)

Class: Pyrimidine metabolism

Sub-pathway: UDP from UMP (UMPK route)
Step 1 of 1: Uridylate kinase, gene pyrH (SAK_1537), UniProt Q3K010, EC 2.7.4.22
  UMP + ATP = UDP + ADP [RHEA:24400]
  Regulation: Allosterically activated by GTP. Inhibited by UTP.
  Location: Cytoplasm
  Evidence for the pathway: by sequence model

Sub-pathway: CTP from UDP
Step 2 of 2: CTP synthase, gene pyrG (SAK_0157), UniProt Q3K3S2, EC 6.3.4.2
  UTP + L-glutamine + ATP + H2O = CTP + L-glutamate + ADP + phosphate + 2 H(+) [RHEA:26426]
  L-glutamine + H2O = L-glutamate + NH4(+) [RHEA:15889]
  UTP + NH4(+) + ATP = CTP + ADP + phosphate + 2 H(+) [RHEA:16597]
  Regulation: Allosterically activated by GTP, when glutamine is the substrate; GTP has no effect on the reaction when ammonia is the substrate. The allosteric effector GTP functions by stabilizing the protein conformation that binds the tetrahedral intermediate(s) formed during glutamine hydrolysis. Inhibited by the product CTP, via allosteric rather than competitive inhibition.
  Evidence for the pathway: by sequence model
